# ATP-dependent RNA helicase HrpB
KEGG ortholog K03579
Symbol: hrpB
EC: 5.6.2.6

## Functional classification
* KEGG Orthology (KO) > Brite Hierarchies > Protein families: genetic information processing > Messenger RNA biogenesis
* Enzymes > 5. Isomerases > 5.6  Isomerases altering macromolecular conformation > 5.6.2  Enzymes altering nucleic acid conformation > 5.6.2.6  RNA 3'-5' helicase
* Messenger RNA biogenesis > Prokaryotic type > Bacterial mRNA degradation factors > Other RNA degradation factors > Others

## Genes in model organisms
* Escherichia coli K-12 MG1655: hrpB
* Pseudomonas aeruginosa PAO1: PA3961

## Cross-references
* COG: COG1643
* GO: 0034458

## References
* Xin BG et al. Crystal structure of Escherichia coli DEAH/RHA helicase HrpB. Biochem Biophys Res Commun 504:334-339 (2018) doi:10.1016/j.bbrc.2018.08.191
